A KEGG ortholog group

Pathways:
- Nucleocytoplasmic transport (map03013)
- Viral life cycle - HIV-1 (map03250)
- Amyotrophic lateral sclerosis (map05014)

Functional classification:
- KEGG Orthology (KO) > Brite Hierarchies > Protein families: genetic information processing > Messenger RNA biogenesis
- Messenger RNA biogenesis > Eukaryotic type > mRNA surveillance and transport factors > Transport factors > Nuclear pore complex

This ortholog is nuclear pore complex protein Nup153.
KEGG ortholog K14296
Symbol: NUP153

Genes in model organisms:
- Homo sapiens (human): NUP153
- Mus musculus (house mouse): Nup153
- Drosophila melanogaster (fruit fly): Nup153
- Rattus norvegicus (rat): Nup153
- Danio rerio (zebrafish): nup153

Cross-references:
- GO: 0005487 0017056
- TC: 1.I.1.1

References:
- Hase ME and Cordes VC. Direct interaction with nup153 mediates binding of Tpr to the periphery of the nuclear pore complex. Mol Biol Cell 14:1923-40 (2003) doi:10.1091/mbc.E02-09-0620
- McMorrow I et al. Sequence analysis of a cDNA encoding a human nuclear pore complex protein, hnup153. Biochim Biophys Acta 1217:219-23 (1994) PMID:8110839
